# GABA-A
Type: protein family
Organism: Homo sapiens
Identifier: SIGNOR-PF61
Members: GABRP, GABRD, GABRA1, GABRB1, GABRG2, GABRR1, GABRB3, GABRR2, GABRA5, GABRA3, GABRA2, GABRB2, GABRA4, GABRE, GABRA6, GABRG1, GABRG3, GABRQ

Curated causal relations that act on it:
1. Oxytocin (Oxytocin-neurophysin 1 proprotein) up-regulates GABA-A (protein family) (indirect).
  Evidence (PMID 33536967; Homo sapiens): OT inhibits corticotropin-releasing factor (CRF) mRNA expression at the hypothalamus, resulting in antistress and anti-anxiety effects  It has been demonstrated that the inhibitory effect of OT on CRF mRNA expression is not a direct one on CRF neurons. GABAergic neurons are present in the surroundings of the PVN (peri-PVN). These GABA-projecting neurons into the PVN inhibits CRF expression via GABAA receptors
2. DGC (complex: DTNB, DMD, LAMA2, NOS1, CAV3, SGCG, SNTA1, SNTB2, SNTB1, DAG1, SGCB, SGCA, SGCD, SNTG1, SNTG2, DTNA) up-regulates the quantity of GABA-A (protein family) by binding.
  Evidence (PMID 22626543; Homo sapiens, neuron, glial cell): In brain, the DGC is involved in the organisation of GABA(A) receptors (GABA(A)Rs) and aquaporin-4 (AQP4)-containing protein complexes in neurons and glia, respectively. DGC-like complexes function in the postsynaptic clustering and stabilisation of GABAARs in a subset of inhibitory GABAergic synapses.
3. GABARAP (Gamma-aminobutyric acid receptor-associated protein) up-regulates the activity of GABA-A (protein family) by binding.
  Evidence (PMID 25882190; Homo sapiens, neuron): GABARAP was originally isolated as a binding partner of the GABAA receptor γ2-subunit in a yeast two-hybrid screen, and was suggested to have a role in the targeting and clustering of GABAA receptors.
4. GPHN (Gephyrin) stabilizes GABA-A (protein family) by binding.
  Evidence (PMID 21994384; Rattus norvegicus, neuron): we demonstrate that GABA(A)Rs and gephyrin are intimately associated at inhibitory synapses in cultured rat neurons. Our results suggest that the direct binding of gephyrin to residues 360-375 of the α1 subunit and its modulation are likely to be important determinants for the stabilization of GABA(A)Rs at synaptic sites, thereby modulating the strength of synaptic inhibition.
5. PCDH19 (Protocadherin-19) stabilizes GABA-A (protein family) by binding.
  Evidence (PMID 29360992; Rattus norvegicus, pyramidal neuron): Here, we found that PCDH19 binds the alpha subunits of GABAAR and regulates its surface availability and currents in cultured hippocampal neurons. The PCDH19 gene (Xp22.1) encodes the cell-adhesion protein protocadherin-19 (PCDH19) and is responsible for a neurodevelopmental pathology characterized by female-limited epilepsy, cognitive impairment and autistic features, the pathogenic mechanisms of which remain to be elucidated. Here, we identified a new interaction between PCDH19 and GABAA receptor (GABAAR) alpha subunits in the rat brain. PCDH19 shRNA-mediated downregulation reduces GABAAR surface expression and affects the frequency and kinetics of miniature inhibitory postsynaptic currents (mIPSCs) in cultured hippocampal neurons.
6. gamma-aminobutyric acid (small molecule) up-regulates the activity of GABA-A (protein family) by chemical activation.
  Evidence (PMID 18790874; Homo sapiens, central nervous system): Gamma-Aminobutyric acid (GABA1), the major inhibitory neurotransmitter in the brain, exerts its action via ionotropic GABAA and metabotropic GABAB receptors. GABAA receptors (GABAA-Rs) are the major inhibitory receptors in the central nervous system (CNS).
7. PKA (protein family: PRKACA, PRKACG, PRKACB) up-regulates the quantity of GABA-A (protein family) by phosphorylation.
  Evidence (PMID 25600368; Homo sapiens, neuron): The endocytosis of GABAARs is regulated by the interaction of the AP2 complex with β and γ2 subunits. Phosphorylation of β3 (S408/S409) and γ2 (Y365/Y367) by PKA/PKC and Src/Fyn, respectively, prevents binding to AP2 and thus stabilizes these receptors at the cell surface.
8. AP-2 complex (complex: AP2A2, AP2S1, AP2B1, AP2M1) down-regulates the quantity of GABA-A (protein family) by relocalization.
  Evidence (PMID 25600368; Homo sapiens, neuron): The endocytosis of GABAARs is regulated by the interaction of the AP2 complex with β and γ2 subunits. Phosphorylation of β3 (S408/S409) and γ2 (Y365/Y367) by PKA/PKC and Src/Fyn, respectively, prevents binding to AP2 and thus stabilizes these receptors at the cell surface.